Text mining of the figure suggests these Homo sapiens genes: MAL, CIT, CAD

Caption: Overall strategy of the heterotrophic CO2 fixation and its application in itaconate production. (A) Schematic diagram of heterotrophic CO2 fixation. In the wild-type strain, CO2 was inevitably released from the conversion of pyruvate to acetyl-CoA and other decarboxylation reactions. In engineered strains, CO2 is actively incorporated and utilized to produce various biochemicals, including itaconate. (B) Net addition of 1 mol CO2 to 1 mol citrate by heterotrophic CO2 fixation increases the theoretical maximum carbon yield (TMCY) of TCA-derived chemicals, including itaconate. (C) Rewired pathway for heterotrophic CO2 fixation. The overexpression of target genes for active CO2 fixation is shown in red. Genes that were knocked out or downregulated for higher performance are colored in green and blue, respectively. Abbreviation: OAA, oxaloacetate; PEP, phosphoenolpyruvate; PYR, pyruvate; AcCoA, acetyl-CoA; CIT, citrate; ACO, cis-aconitate; ISO, isocitrate; αKG, α-ketoglutarate; SUC, succinate; ppc, PEP carboxylase; gltA, citrate synthase; ackA, acetate kinase; pta, phosphate acetyltransferase; cad, cis-aconitate decarboxylase; pykAF, pyruvate kinase; ptsG, phosphotransferase system glucose-specific EIICB component; edd, Phosphogluconate dehydratase; icd, isocitrate dehydrogenase; aceA, isocitrate lyase
Paper: Metabolic rewiring for enhanced itaconate yield through heterotrophic CO2 fixation in Escherichia coli. Dae-yeol Ye, et al. J Biol Eng. 2026;20(NA). PMC13262084, F1
Pathway figure: Overall strategy of the heterotrophic CO2 fixation and its application in itaconate production
